Organism: Nitrosomonas eutropha (strain DSM 101675 / C91 / Nm57)

Sub-pathway: heme A from heme O
Step 1 of 1: Heme A synthase, gene ctaA (Neut_0588), UniProt Q0AIG6, EC 1.17.99.9
  Fe(II)-heme o + 2 A + H2O => Fe(II)-heme a + 2 AH2 [RHEA:63388]
  Cofactors: heme b
  Location: Cell membrane; Multi-pass membrane protein
  Function: Catalyzes the conversion of heme O to heme A by two successive hydroxylations of the methyl group at C8. The first hydroxylation forms heme I, the second hydroxylation results in an unstable dihydroxymethyl group, which spontaneously dehydrates, resulting in the formyl group of heme A.
  Evidence for the pathway: by sequence model

Pathway: heme A biosynthesis (porphyrin-containing compound metabolism) in Nitrosomonas eutropha (strain DSM 101675 / C91 / Nm57).
